T4 (cpd01259) in ModelSEED biochemistry

formula C15H11I4NO4, charge 0, mass 777.0; SMILES [NH3+][C@@H](Cc1cc(I)c(Oc2cc(I)c(O)c(I)c2)c(I)c1)C(=O)[O-]; InChIKey XUIIKFGFIJCVMT-LBPRGKRZSA-N

Synonyms: (2S)-2-ammonio-3-[4-(4-hydroxy-3,5-diiodophenoxy)-3,5-diiodophenyl]propanoate; (2S)-2-azaniumyl-3-[4-(4-hydroxy-3,5-diiodophenoxy)-3,5-diiodophenyl]propanoate; 2-Amino-3-[4-(4-hydroxy-3,5-diiodo-phenoxy)-3,5-diiodo-phenyl]-propionate; 2-amino-3-[4-(4-hydroxy-3,5-diiodophenoxy)-3,5-diiodophenyl]propanoic acid; 3,5,3'5'-Tetraiodo-L-thyronine; DL-thyroxine; L-Thyroxine; Levothyroxin

KEGG C01829; MetaCyc THRYROXINE; ChEBI 305790, 58448; BiGG thyox__L

Formed in:
- H2O2 + 2 L-Diiodotyrosine => 2 H2O + T4 + Dehydroalanine (rxn02295, EC 1.11.1.8)
- Thyroglobulin L-thyroxine <=> T4 (rxn12168)
- H+ + I- + A + 3,3',5'-Triiodo-L-thyronine <=> T4 + AH2 (rxn15663, EC 1.97.1.11)
- I- + 3,3',5'-Triiodo-L-thyronine + Sulfur-Acceptors <=> H+ + T4 + Donor-H2 (rxn49234)
- I- + T3 + Sulfur-Acceptors <=> H+ + T4 + Donor-H2 (rxn49299)
- Adenosine 3-5-bisphosphate + H+ + thyroxine sulfate => 3-phosphoadenylylsulfate + T4 (rxn49771)
Consumed in:
- T4 + AH2 <=> H+ + I- + T3 + A (rxn06466, EC 1.97.1.10)